Relations of Homo sapiens PDCD1 in Comparative Toxicogenomics Database, through Pathway Commons
Gene-to-gene relations here were derived automatically, often by joining two papers through a shared chemical. They need not mean that one gene acts on the other.

PDCD1 has its expression controlled by HLA-B [PMID 34606953]; PPARA [PMID 19710929].
PDCD1 is affected by Aflatoxin B2 alpha [PMID 30157460]; PhIP [PMID 20816883]; Resveratrol [PMID 23557933]; S-(1,2-dichlorovinyl)-L-cysteine [PMID 35811015]; aflatoxin B1 [PMID 30157460]; aristolochic acid A [PMID 33212167]; atrazine [PMID 18585445]; benzo[a]pyrene [PMID 27901495]; benzo[e]pyrene [PMID 30157460]; deoxynivalenol [PMID 27757495]; lead(0) [PMID 19921347]; lipopolysaccharide [PMID 10975854, 35811015]; methapyrilene [PMID 30157460]; pirinixic acid [PMID 19710929]; valproic acid [PMID 29154799]; zearalenone [PMID 27757495].